Ethanolamine degradation in Escherichia coli O7:K1 (strain IAI39 / ExPEC)

Class: Amine and polyamine degradation

Member: Ethanolamine ammonia-lyase small subunit, gene eutC (ECIAI39_2585), UniProt B7NPX6, EC 4.3.1.7
  ethanolamine = acetaldehyde + NH4(+) [RHEA:15313]
  Cofactors: adenosylcob(III)alamin
  Location: Bacterial microcompartment
  Function: Catalyzes the deamination of various vicinal amino-alcohols to oxo compounds. Allows this organism to utilize ethanolamine as the sole source of nitrogen and carbon in the presence of external vitamin B12.
  Evidence for the pathway: by sequence model
